Pathway figure: Schematic model of the regulatory mechanism of Ksp1 in autophagy
Paper: Ksp1 Kinase Regulates Autophagy via the Target of Rapamycin Complex 1 (TORC1) Pathway. Midori Umekawa, et al. J Biol Chem. 2012 May 11;287(20):16300-16310. PMC3351357, FIGURE 6
Automatic matches of the figure's words to Homo sapiens gene names (unchecked): CRTC1, PRKAR2A, PRKAR1A, PRKACG, ATG13, PRKAR2B, PRKAR1B, PRKACB, PRKACA

Caption: Schematic model of the regulatory mechanism of Ksp1 in autophagy. Ksp1 may be positively regulated by PKA phosphorylation, and Ksp1 may, in turn, activate TORC1. The TORC1 activation by Ksp1 allows hyperphosphorylation of Atg13, resulting in down-regulation of autophagy. Ksp1 might have a TORC1-Atg13-independent mechanism that suppresses autophagy, and Ksp1 may be subject to feedback regulation by TORC1 (shown here as activating, but there are no data that address this point).
